MNXR197041: reaction in the MetaNetX namespace

Reaction: NADH (MNXM10) + 2-hydroxy-(1H-indol-3-yl)acetate (MNXM1363656) + 2 H(+) (MNXM1) + O2 (MNXM735438) = 1H-Indole-3-acetic acid, 2,3-dihydro-3-hydroxy-2-oxo- (MNXM4577) + NAD(+) (MNXM8) + H2O (WATER)
Mass and charge balanced.
Compounds:
- NADH (MNXM10; chebi:57945), C21H27N7O14P2, charge -2, SMILES NC(=O)C1=CN([C@@H]2O[C@H](COP(=O)([O-])OP(=O)([O-])OC[C@H]3O[C@@H](N4C=NC5=C4N=CN=C5N)[C@H](O)[C@@H]3O)[C@@H](O)[C@H]2O)C=CC1
- 2-hydroxy-(1H-indol-3-yl)acetate (MNXM1363656; chebi:136436), C10H8NO3, charge -1, SMILES O=C([O-])CC1=C(O)NC2=C1C=CC=C2
- H(+) (MNXM1; mnx:PROTON), H, charge 1, SMILES [H+]
- O2 (MNXM735438; chebi:15379), O2, charge 0, SMILES O=O
- 1H-Indole-3-acetic acid, 2,3-dihydro-3-hydroxy-2-oxo- (MNXM4577; chebi:181565), C10H9NO4, charge 0, SMILES O=C(O)CC1(O)C(=O)NC2=C1C=CC=C2
- NAD(+) (MNXM8; chebi:57540), C21H26N7O14P2, charge -1, SMILES NC(=O)C1=CC=C[N+]([C@@H]2O[C@H](COP(=O)([O-])OP(=O)([O-])OC[C@H]3O[C@@H](N4C=NC5=C4N=CN=C5N)[C@H](O)[C@@H]3O)[C@@H](O)[C@H]2O)=C1
- H2O (WATER; mnx:WATER), H2O, charge 0, SMILES [H]O[H]
EC numbers: 1.14.13

The same reaction in each source database:
- MetaCyc RXN-3941: (2-hydroxy-1H-indol-3-yl)acetate + dioxygen + NADH + H+ => 2-(3-hydroxy-2-oxo-1H-indol-3-yl)acetate + H2O + NAD+
